N-terminal L-seryl-L-prolyl-L-lysyl-[protein] (cpd42539) in ModelSEED biochemistry

Consumed in:
- S-Adenosyl-L-methionine + N-terminal L-seryl-L-prolyl-L-lysyl-[protein] <=> S-Adenosyl-homocysteine + H+ + N-terminal N-methyl-L-seryl-L-prolyl-L-lysyl-[protein] (rxn53634)
- 3 S-Adenosyl-L-methionine + N-terminal L-seryl-L-prolyl-L-lysyl-[protein] <=> 3 S-Adenosyl-homocysteine + 3 H+ + N-terminal N,N,N-trimethyl-L-seryl-L-prolyl-L-lysyl-[protein] (rxn53753)